L-serine biosynthesis in Leptospira interrogans serogroup Icterohaemorrhagiae serovar copenhageni (strain Fiocruz L1-130)

Class: Amino-acid biosynthesis

Sub-pathway: L-serine from 3-phospho-D-glycerate
Step 2 of 3: Phosphoserine aminotransferase, gene serC (LIC_10315), UniProt Q72VI2, EC 2.6.1.52
  O-phospho-L-serine + 2-oxoglutarate = 3-phosphooxypyruvate + L-glutamate [RHEA:14329]
  4-(phosphooxy)-L-threonine + 2-oxoglutarate = (R)-3-hydroxy-2-oxo-4-phosphooxybutanoate + L-glutamate [RHEA:16573]
  Cofactors: pyridoxal 5'-phosphate
  Location: Cytoplasm
  Evidence for the pathway: by sequence model
